CluePedia analysis example using expression data from human normal colon mucosa and colorectal tumors and in silico information
CluePedia Cytoscape plugin: pathway insights using integrated experimental and in silico data. Gabriela Bindea, et al. Bioinformatics. 2013 Mar 1;29(5):661-663. PMC3582273, F1

CluePedia analysis example using expression data from human normal colon mucosa and colorectal tumors and in silico information. (a) Functionally grouped network with pathways and genes. Terms are linked based on κ score (≥0.3). Edges show known activation (green), expression (yellow), post-translational modification (pink) and binding (blue). The edge thickness is scaled between the minimum and maximum scores shown. Terms and their associated genes share the color. ‘Regulation of IFNG signaling’ pathway is investigated in a subnetwork. (b) Genes not included in the initial selection are colored in white. Known interactions are shown. (c) Gene interrelations in normal samples are shown as Pearson correlation (blue) and MIC (orange), all values >0.7. Normalized expression data from five normal colon samples are shown as node label for IFNGR1 and IFNGR2. All spots corresponding to a gene are shown. (d) Pathway-like view of the network showing cellular locations. (e) ‘Regulation of IFNG signaling’ after enrichment steps. Five strongest correlating genes (Pearson) in normal colon and tumors, as well as the top five validated and predicted miRNAs (prediction score) are shown in blue, red, brown and beige, respectively. Negative correlations are shown as sinusoidal lines

Candidate Homo sapiens genes, from OCR of the figure and alias matching: ICOS, IFNG, MADCAM1, CD28, CX3CL1, VCAM1, CD274, STAT1, PDCD1LG2, SUMO1, PTPN1, PIAS1, PTPN11, JAK2, PTPN6, JAK1, IFNGR2, IFNGR1, SOCS3, PTPN2P1, PTPN2, SOCS1, PDE6C, LAP3, B3GALT2, NPTN, IL17A, CYP2C8
Candidate Mus musculus genes, from OCR of the figure and alias matching: Icos, Cxcl10, Ifng, Madcam1, Cd28, Cx3cl1, Vcam1, Cd274, Cxcl9, Stat1, Pdcd1lg2, Sumo1, Ptpn1, Sta, Pias1, Ptpn11, Jak2, Ptpn6, Jak1, Ifngr2, Ifngr1, Socs3, Ptpn2, Socs1, Pde6c, Lap3, B3galt2, Nptn, Il17a
